rubrofusarin gentiobioside
Homo sapiens, Comparative Toxicogenomics Database, MeSH C119595

Effects on cell and tissue processes:
- rubrofusarin gentiobioside inhibits the reaction [[osteum affects triglyceride metabolic process] which results in increased abundance of Triglycerides], in Hep G2 Cells (PMID 33596472)
